EC 3.1.1.89: protein phosphatase methylesterase-1 (BRENDA)

Protein:
- Saccharomyces cerevisiae, Homo sapiens, Mus musculus, Oryctolagus cuniculus, Sus scrofa, Rattus norvegicus [Hombauer 2007, Longin 2008, Sontag 2010, Ikehara 2007, Longin 2004, DeGrande 2013, Bachovchin 2011a, Bachovchin 2011b, Yao 2012, Migueleti 2012, Lee 2014, Longman 2014]
- Ppme1 (Q8BVQ5); Mus musculus [Kaur 2016, Yabe 2018, Tian 2018, Hwang 2016, Yabe 2015, Nicholls 2016]
- PPME1 (Q9Y570); Homo sapiens [Xing 2008, Ogris 1999, Kaur 2016, Pusey 2016]

Natural substrates and products:
- enzyme is tightly associated with an inactive form of protein phosphatase 2A, and neither activation nor inactivation of its phosphorylase phosphatase activity can be observed by methylation. The presence of a third subunit of protein phosphatase 2A does not prevent methylation or demethylation; Oryctolagus cuniculus [Longin 2004]
- protein phosphatase 2A associated with PME-1 is inactive, function for PME-1 as an enzyme that stabilizes an inactivated pool of protein phosphatase 2A; Sus scrofa [Longin 2004]
- spliced isoform PP2Acalpha2 (lacking exon 5) does not interact with PME-1. Only the longer isoform of PP2A interacts with PME-1; Homo sapiens [Migueleti 2012]
- [phosphatase 2A protein]-leucine methyl ester + H2O -> [phosphatase 2A protein]-leucine + methanol; Homo sapiens [Pusey 2016]
- [phosphatase 2A protein]-leucine methyl ester + H2O -> [phosphatase 2A protein]-leucine + methanol (protein phosphatase 2A (PP2A) is a conserved essential enzyme that is implicated as a tumor suppressor based on its central role in phosphorylation-dependent signaling pathways. Protein phosphatase methyl esterase (PME-1) catalyzes specifically the demethylation of the C-terminal Leu309 residue of phosphatase 2A protein catalytic subunit (PP2Ac)); Mus musculus [Yabe 2015]
- [phosphatase 2A protein]-leucine methyl ester + H2O -> [phosphatase 2A protein]-leucine + methanol (regulates PP2A holoenzyme formation); Mus musculus [Hwang 2016]
- [phosphatase 2A protein]-leucine methyl ester + H2O -> [phosphatase 2A protein]-leucine + methanol (the enzyme negatively regulates protein phosphatase 2A activity by highly complex mechanisms); Homo sapiens, Mus musculus [Kaur 2016]
- [phosphatase 2A protein]-leucine methyl ester + H2O <=> [phosphatase 2A protein]-leucine + methanol (reversible methyl-esterification (methylation) of Leu309 in the protein phosphatase 2A catalytic subunit (PP2Ac) is essential for proper biogenesis of the PP2A holoenzyme); Mus musculus [Yabe 2018]

Substrates and products:
- [phosphatase 2A protein]-leucine methyl ester + H2O -> [phosphatase 2A protein]-leucine + methanol; Homo sapiens, Mus musculus [Ogris 1999, Kaur 2016, Hwang 2016]
- [phosphatase 2A protein]-leucine methyl ester + H2O -> [phosphatase 2A protein]-leucine + methanol (protein phosphatase methyl esterase (PME-1) catalyzes specifically the demethylation of the C-terminal Leu309 residue of phosphatase 2A protein catalytic subunit (PP2Ac)); Mus musculus [Yabe 2015]
- [phosphatase 2A protein]-leucine methyl ester + H2O <=> [phosphatase 2A protein]-leucine + methanol (the enzyme specifically catalyzes PP2Ac demethylation); Mus musculus [Yabe 2018]
- [protein phosphatase 2A catalytic subunit]-leucine methyl ester + H2O <=> [protein phosphatase 2A catalytic subunit]-leucine + methanol (product: reversible methylation and demethylation at C-terminal residue Leu309. The activity of protein phosphatase 2A is largely unaffected by the addition of enzyme. Mutant versions of substrate protein phosphatase 2A containing an alanine residue in place of Leu309, and a deletion of Leu309 both exhibit phosphatase activity); Homo sapiens [Ikehara 2007]

Inhibitors (-):
- (E)-2-(4-fluorophenylsulfonyl)-3-(1-(3-nitrophenylsulfonyl)-1H-pyrrol-2-yl)acrylonitrile (compound inhibits PME-1 with more than100fold selectivity relative to other serine hydrolases in human cells. Application reduces the demethylated form of substrate protein phosphatase 2A in living cells); Homo sapiens [Bachovchin 2011a]
- ABL-127; Homo sapiens [Pusey 2016]
- ABL127 (aza-beta-lactum inhibitor); Homo sapiens, Mus musculus [Kaur 2016]
- AMZ-30; Homo sapiens [Pusey 2016]
- AMZ30 (PME-1 inhibition by AMZ30 protects against PP2A inactivation and cell apoptosis mediated by alpha-syn); Mus musculus [Tian 2018]
- AMZ30 (sulfonyl acrylonitrile inhibitor); Homo sapiens, Mus musculus [Kaur 2016]
- dimethyl 3-cyclopentyl-4-oxo-3-phenylcyclobutane-1,2-dicarboxylate (in both MDA-MB-231 and HEK-293T cells, highly potent and selective inhibition of the enzyme with IC50 values of 11.1 nM and 6.4 nM. Analysis reveals complete and selective in situ inhibition of PME-1 with no activity against more than 50 other serine hydrolases detected in MDA-MB-231 and HEK-293T cells. In both cell lines, inhibition results in significant reductions in the levels of demethylated PP2A); Homo sapiens [Bachovchin 2011b]
- DMSO; Homo sapiens [Pusey 2016]
- okadaic acid; Homo sapiens [Ogris 1999]

IC50:
- 0.00001 mM for ABL127 (pH and temperature not specified in the publication); Homo sapiens [Kaur 2016]
- 0.0005 mM for AMZ30 (pH and temperature not specified in the publication); Homo sapiens [Kaur 2016]
- 0.0006 mM for (E)-2-(4-fluorophenylsulfonyl)-3-(1-(3-nitrophenylsulfonyl)-1H-pyrrol-2-yl)acrylonitrile (pH 7.5, 37°C); Homo sapiens [Bachovchin 2011a]

Function:
- malfunction (PME-1 knockdown by siRNA or shRNA inhibits cancer cell growth not only in in vitro but also in in vivo endometrial cancer xenograft models); Homo sapiens, Mus musculus [Kaur 2016]
- malfunction (knockdown of PME-1 downregulates the elevated dmL307-PP2A level induced by GSK-3 activation); Mus musculus [Yao 2012]
- malfunction (targeted disruption of the PME-1 gene causes perinatal lethality in mice. PME-1 knockout mouse embryonic fibroblasts (MEFs) exhibit lower PP2A activity than wild type mouse embryonic fibroblasts. Loss of PME-1 enhances poly-ubiquitination of PP2Ac and shortens the half-life of PP2Ac protein resulting in reduced PP2Ac levels); Mus musculus [Yabe 2015]
- metabolism (protein methylesterase 1 (PME-1) promotes cancerous phenotypes through the demethylation and inactivation of protein phosphatase 2A); Homo sapiens [Pusey 2016]
- metabolism (the enzyme negatively regulates protein phosphatase 2A activity by highly complex mechanisms. It promotes oncogenic MAPK/ERK and AKT pathway activities in various cancer types. In human glioma, high PME-1 expression correlates with tumor progression and kinase inhibitor resistance); Homo sapiens, Mus musculus [Kaur 2016]
- physiological function (PME-1 methyl-esterase activity is necessary to maintain PP2Ac protein levels. The enzyme protects PP2Ac from ubiquitin/proteasome degradation); Mus musculus [Yabe 2015]
- physiological function (generation of transgenic mice that overexpress the PP2A methylesterase, protein phosphatase methylesterase-1 (PME-1). PME-1 overexpression enhances behavioral and electrophysiological impairments caused by exogenous Abeta exposure); Mus musculus [Nicholls 2016]
- physiological function (maturation of C subunit of substrate protein phosphatase 2A is under the surveillance of the enzyme, PP2A methylesterase PPE1, which upon malfunction of PP2A biogenesis, prevents premature generation of the active C subunit and holoenzyme assembly by counteracting the untimely methylation of the C subunit. Deletion of PPE1 decreases the levels of trimeric complexes of protein phosphatase 2A activator RRD2, structural subunit TPD3 and C subunit); Saccharomyces cerevisiae [Hombauer 2007]
- physiological function (overexpression of enzyme PME-1, but not of an inactive mutant, results in increased demethylation of substrate protein phosphatase PP2AC in the nucleus, whereas overexpression of a cytoplasmic PME-1 mutant lacking the nuclear localization signal results in increased demethylation in the cytoplasm, albeit without any obvious functional consequences. PME-1 associates with an inactive PP2A population, regardless of its esterase activity or localization. RNAi-mediated knock-down of PME-1 in HeLa cellsdoes not result in changes in substrate PP2AC methylation levels); Homo sapiens [Longin 2008]
- physiological function (stable overexpression of PME-1 or of the methylation-site mutant L309DELTA of substrate protein phosphatase 2A C subunit block N2a cell differentiation and neurite formation mediated by leucine carboxyl transferase LCMT1. Selective PME-1 knockdown in N2a cells promotes the formation of very elongated and thin neurite-like projections); Mus musculus [Sontag 2010]

Expression:
- there is no statistical difference in expression of enzyme in ischemic and non-ischemic human heart failure samples compared with non-failing heart tissue; Homo sapiens [DeGrande 2013]
- down-regulated (inhibition of GSK-3 decreases PME-1 expression); Mus musculus [Yao 2012]
- up-regulated (PP2A demethylation is accompanied by upregulated PME-1 expression. alpha-Synuclein increases demethylation of protein phosphatase 2A via downregulation of leucine carboxyl methyltransferase (LCMT-1) expression, and upregulation of protein phosphatase methylesterase PME-1 expression); Mus musculus [Tian 2018]
- up-regulated (pharmacological activation of glycogen synthase kinase-3beta (GSK-3) by wortmannin (WO) increases PME-1 expression); Mus musculus [Yao 2012]

Localisation:
- cytoplasm (PME-1 is localised in the cytoplasm of adult rat ventricular myocytes); Rattus norvegicus [Longman 2014]
- nucleus (enzyme is predominantly localized in the nucleus and harbors a functional nuclear localization signal. This is in good correlation with the methylation status of its substrate protein phosphates PP2AC, demethylated PP2AC being substantially nuclear); Homo sapiens [Longin 2008]
- plasma membrane (negligible localisation in the soluble membrane); Rattus norvegicus [Longman 2014]

Source tissue:
- brain; Sus scrofa, Mus musculus [Longin 2004, Kaur 2016, Tian 2018]
- embryonic kidney cell line; Homo sapiens [Kaur 2016]
- fibroblast; Mus musculus [Yabe 2018, Hwang 2016]
- fibroblast (embryonic); Mus musculus [Yabe 2015]
- glioma cell (in human glioma cell, high PME-1 expression correlates with tumor progression and kinase inhibitor resistance); Homo sapiens [Kaur 2016]
- HEK-293 cell; Homo sapiens [Migueleti 2012, Lee 2014]
- HEK-293T cell; Homo sapiens [Bachovchin 2011b]
- Ishikawa cell; Homo sapiens [Pusey 2016]
- MDA-MB-231 cell; Homo sapiens [Bachovchin 2011b]
- myocyte; Rattus norvegicus [Longman 2014]
- Neuro-2a cell; Mus musculus [Sontag 2010]
- skeletal muscle; Oryctolagus cuniculus [Longin 2004]
- testis; Mus musculus [Kaur 2016]

Post-translational modification:
- phosphoprotein (PME-1 is phosphorylated in vitro by active CaMKI and dephosphorylated by salt-inducible kinase 2 (SIK2)/protein phosphatase 2 (PP2A)); Homo sapiens [Lee 2014]

Variants:
- construction of deletion mutants and expression in HeLa cells. Domain 1 of the enzyme extends from amino acids 1 to 233, domain 2 from amino acids 234 to 284 and domain 3 includes amino acids 285 to 378. Domain 1 of PME-1 does not migrate into the nucleus and domain 3 shows a speckled cytoplasmic distribution, whereas domain 2 is targeted to the nucleus; Homo sapiens [Longin 2008]
- K38A (mutation does not abolish nuclear localization of enzyme); Homo sapiens [Longin 2008]
- R271A (mutation abolishes nuclear localization of enzyme); Homo sapiens [Longin 2008]
- R37A (mutation does not abolish nuclear localization of enzyme); Homo sapiens [Longin 2008]
- R39A (mutation does not abolish nuclear localization of enzyme); Homo sapiens [Longin 2008]
- S156A (mutation abolishes the methylesterase activity, residue S156 is a functional active site serine); Homo sapiens [Longin 2008]

Subunits:
- enzyme forms stable complexes with catalytically inactive mutants of the C subunit of its substrate protein phosphatase 2A. The carboxyl terminus of protein phosphatase 2A C subunit mutant H59Q is important, but not essential, for complex formation; Homo sapiens [Ogris 1999]
- x * 42000, calculated, x * 44000, SDS-PAGE; Homo sapiens [Ogris 1999]
- x * 45000, SDS-PAGE; Sus scrofa [Longin 2004]

Molecular weight:
- 42000 Da (x * 42000, calculated, x * 44000, SDS-PAGE); Homo sapiens [Ogris 1999]
- 44000 Da (x * 42000, calculated, x * 44000, SDS-PAGE); Homo sapiens [Ogris 1999]
- 45000 Da (x * 45000, SDS-PAGE); Sus scrofa [Longin 2004]

pI:
- 5.8 (calculated); Homo sapiens [Ogris 1999]

Crystal structure:
- crystal structures of methylesterase PME-1 by itself and in complex with a protein phosphatase PP2A heterodimeric core enzyme, to 2.0 and 2.7 A resolution. PME-1 directly binds to the active site of protein phosphatase PP2A and this interaction results in the activation of PME-1 by rearranging the catalytic triad into an active conformation. These interactions also lead to inactivation of protein phosphatase PP2A by evicting the manganese ions that are required for the phosphatase activity of PP2A. PME-1 fdisplays a dual role that regulates protein phosphatase PP2A activation, methylation, and holoenzyme assembly in cells; Homo sapiens [Xing 2008]

Application:
- medicine (in a xenograft model of endometrial cancer, covalent PME-1 inhibitors decrease cell proliferation and invasive growth in vitro but have no effect in vivo at the concentrations tested. Depletion of PME-1 with shRNA in an endometrial cancer xenograft model significantly reduces tumor growth); Homo sapiens [Pusey 2016]
- medicine (no difference in methylation of substrate PP2A catalytic subunit at residue Leu-309 in nonischemic heart failure samples compared with non-failing heart, and no statistical difference in expression of enzyme in ischemic and non-ischemic human heart failure samples compared with non-failing heart tissue); Homo sapiens [DeGrande 2013]
- pharmacology (RNAi and pharmacologic inhibition of PME-1 in vitro leads to decreased cell proliferation and invasive growth in endometrial cancer cells. Discovery of more potent PME-1 inhibitors may be beneficial for the treatment of endometrial cancer); Homo sapiens [Pusey 2016]

Names used:
- phosphatase methylesterase-1; Rattus norvegicus [Longman 2014]
- PME-1; Homo sapiens, Sus scrofa, Oryctolagus cuniculus, Mus musculus, Rattus norvegicus [Ikehara 2007, Longin 2004, Yao 2012, Migueleti 2012, Lee 2014, Longman 2014, Kaur 2016, Yabe 2018, Tian 2018, Hwang 2016, Nicholls 2016, Pusey 2016]
- PME1; Homo sapiens [Xing 2008]
- PP2A methylesterase; Homo sapiens [Ikehara 2007]
- PPE1; Saccharomyces cerevisiae [Hombauer 2007]
- PPME1; Homo sapiens, Mus musculus [Xing 2008, Kaur 2016, Pusey 2016]
- protein phosphatase methyl-esterase PME-1; Mus musculus [Yabe 2015]
- protein phosphatase methylesterase-1; Homo sapiens, Mus musculus [Kaur 2016]

References:
[Hombauer 2007] Hombauer, H.; Weismann, D.; Mudrak, I.; Stanzel, C.; Fellner, T.; Lackner, D.H.; Ogris, E. Generation of active protein phosphatase 2A is coupled to holoenzyme assembly (2007), PLoS Biol., 5, e155.
[Longin 2008] Longin, S.; Zwaenepoel, K.; Martens, E.; Louis, J.; Rondelez, E.; Goris, J.; Janssens, V. Spatial control of protein phosphatase 2A (de)methylation (2008), Exp. Cell Res., 314, 68-81.
[Sontag 2010] Sontag, J.; Nunbhakdi-Craig, V.; Mitterhuber, M.; Ogris, E.; Sontag, E. Regulation of protein phosphatase 2A methylation by LCMT1 and PME-1 plays a critical role in differentiation of neuroblastoma cells (2010), J. Neurochem., 115, 1455-1465.
[Ikehara 2007] Ikehara, T.; Ikehara, S.; Imamura, S.; Shinjo, F.; Yasumoto, T. Methylation of the C-terminal leucine residue of the PP2A catalytic subunit is unnecessary for the catalytic activity and the binding of regulatory subunit (PR55/B) (2007), Biochem. Biophys. Res. Commun., 354, 1052-1057.
[Longin 2004] Longin, S.; Jordens, J.; Martens, E.; Stevens, I.; Janssens, V.; Rondelez, E.; De Baere, I.; Derua, R.; Waelkens, E.; Goris, J.; Van Hoof, C. An inactive protein phosphatase 2A population is associated with methylesterase and can be re-activated by the phosphotyrosyl phosphatase activator (2004), Biochem. J., 380, 111-119.
[Xing 2008] Xing, Y.; Li, Z.; Chen, Y.; Stock, J.; Jeffrey, P.; Shi, Y. Structural mechanism of demethylation and inactivation of protein phosphatase 2A (2008), Cell, 133, 154-163.
[Ogris 1999] Ogris, E.; Du, X.; Nelson, K.; Mak, E.; Yu, X.; Lane, W.; Pallas, D. A protein phosphatase methylesterase (PME-1) is one of several novel proteins stably associating with two inactive mutants of protein phosphatase 2A (1999), J. Biol. Chem., 274, 14382-14391.
[DeGrande 2013] DeGrande, S.; Little, S.; Nixon, D.; Wright, P.; Snyder, J.; Dun, W.; Murphy, N.; Kilic, A.; Higgins, R.; Binkley, P.; Boyden, P.; Carnes, C.; Anderson, M.; Hund, T.; Mohler, P. Molecular mechanisms underlying cardiac protein phosphatase 2A regulation in heart (2013), J. Biol. Chem., 288, 1032-1046.
[Bachovchin 2011a] Bachovchin, D.A.; Zuhl, A.M.; Speers, A.E.; Wolfe, M.R.; Weerapana, E.; Brown, S.J.; Rosen, H.; Cravatt, B.F. Discovery and optimization of sulfonyl acrylonitriles as selective, covalent inhibitors of protein phosphatase methylesterase-1 (2011), J. Med. Chem., 54, 5229-5236.
[Bachovchin 2011b] Bachovchin, D.A.; Mohr, J.T.; Speers, A.E.; Wang, C.; Berlin, J.M.; Spicer, T.P.; Fernandez-Vega, V.; Chase, P.; Hodder, P.S.; Schuerer, S.C.; Nomura, D.K.; Rosen, H.; Fu, G.C.; Cravatt, B.F. Academic cross-fertilization by public screening yields a remarkable class of protein phosphatase methylesterase-1 inhibitors (2011), Proc. Natl. Acad. Sci. USA, 108, 6811-6816.
[Yao 2012] Yao, X.Q.; Li, X.C.; Zhang, X.X.; Yin, Y.Y.; Liu, B.; Luo, D.J.; Wang, Q.; Wang, J.Z.; Liu, G.P. Glycogen synthase kinase-3beta regulates leucine-309 demethylation of protein phosphatase-2A via PPMT1 and PME-1 (2012), FEBS Lett., 586, 2522-2528.
[Migueleti 2012] Migueleti, D.; Smetana, J.; Nunes, H.; Kobarg, J.; Zanchin, N. Identification and characterization of an alternatively spliced isoform of the human protein phosphatase 2Aalpha catalytic subunit (2012), J. Biol. Chem., 287, 4853-4862.
[Lee 2014] Lee, C.W.; Yang, F.C.; Chang, H.Y.; Chou, H.; Tan, B.C.; Lee, S.C. Interaction between salt-inducible kinase 2 and protein phosphatase 2A regulates the activity of calcium/calmodulin-dependent protein kinase I and protein phosphatase methylesterase-1 (2014), J. Biol. Chem., 289, 21108-21119.
[Longman 2014] Longman, M.; Ranieri, A.; Avkiran, M.; Snabaitis, A. Regulation of PP2AC carboxylmethylation and cellular localisation by inhibitory class G-protein coupled receptors in cardiomyocytes (2014), PLoS ONE, 9, e86234.
[Kaur 2016] Kaur, A.; Westermarck, J. Regulation of protein phosphatase 2A (PP2A) tumor suppressor function by PME-1 (2016), Biochem. Soc. Trans., 44, 1683-1693 .
[Yabe 2018] Yabe, R.; Tsuji, S.; Mochida, S.; Ikehara, T.; Usui, T.; Ohama, T.; Sato, K. A stable association with PME-1 may be dispensable for PP2A demethylation - implications for the detection of PP2A methylation and immunoprecipitation (2018), FEBS open bio, 8, 1486-1496 .
[Tian 2018] Tian, H.; Lu, Y.; Liu, J.; Liu, W.; Lu, L.; Duan, C.; Gao, G.; Yang, H. Leucine carboxyl methyltransferase downregulation and protein phosphatase methylesterase upregulation contribute toward the inhibition of protein phosphatase 2A by alpha-synuclein (2018), Front. Aging Neurosci., 10, 173 .
[Hwang 2016] Hwang, J.; Lee, J.A.; Pallas, D.C. Leucine carboxyl methyltransferase 1 (LCMT-1) methylates protein phosphatase 4 (PP4) and protein phosphatase 6 (PP6) and differentially regulates the stable formation of different PP4 holoenzymes (2016), J. Biol. Chem., 291, 21008-21019 .
[Yabe 2015] Yabe, R.; Miura, A.; Usui, T.; Mudrak, I.; Ogris, E.; Ohama, T.; Sato, K. Protein phosphatase methyl-esterase PME-1 protects protein phosphatase 2A from ubiquitin/proteasome degradation (2015), PLoS ONE, 10, e0145226 .
[Nicholls 2016] Nicholls, R.E.; Sontag, J.M.; Zhang, H.; Staniszewski, A.; Yan, S.; Kim, C.Y.; Yim, M.; Woodruff, C.M.; Arning, E.; Wasek, B.; Yin, D.; Bottiglieri, T.; Sontag, E.; Kandel, E.R.; Arancio, O. PP2A methylation controls sensitivity and resistance to beta-amyloid-induced cognitive and electrophysiological impairments (2016), Proc. Natl. Acad. Sci. USA, 113, 3347-3352 .
[Pusey 2016] Pusey, M.; Bail, S.; Xu, Y.; Buiakova, O.; Nestor, M.; Yang, J.J.; Rice, L.M. Inhibition of protein methylesterase 1 decreased cancerous phenotypes in endometrial adenocarcinoma cell lines and xenograft tumor models (2016), Tumour Biol., 37, 11835-11842 .